Polyurethanes
Homo sapiens, Comparative Toxicogenomics Database, MeSH D011140

Polyurethanes results in increased secretion of protein:
- CXCL8 (PMID 26820842)
- TNF (PMID 19895882)
